Atomoxetine Hydrochloride
Homo sapiens, Comparative Toxicogenomics Database, MeSH D000069445

Interactions in context:
- CYP2D6 protein results in increased hydroxylation of Atomoxetine Hydrochloride (PMID 17470523)
- CYP2D6 protein results in increased metabolism of Atomoxetine Hydrochloride (PMID 34431675)
- Quinidine inhibits the reaction [CYP2D6 protein results in increased metabolism of Atomoxetine Hydrochloride] (PMID 34431675)

Effects on cell and tissue processes:
- Atomoxetine Hydrochloride results in increased regulation of blood pressure, in Cardiovascular System (PMID 17515448)
